PIP4K2C (Homo sapiens): relations recorded in Recon X
The pairs below are inferred automatically from reactions and complexes. Any citations are for those, not for the pair itself.

PIP4K2C catalyses a step that follows the step catalysed by HCST [PMID 7624799, 7628435, 7713498, 8246984, 9113989, 9211928 and 6 more]; PI4K2A [PMID 164238, 7852364, 8662589, 8841185, 8955136, 12324459]; PI4KB [PMID 164238, 7852364, 8662589, 8841185, 8955136, 9043658 and 5 more]; PIK3C2A [PMID 7624799, 7628435, 7713498, 8246984, 9043658, 9113989 and 7 more]; PIK3C2B [PMID 7624799, 7628435, 7713498, 8246984, 9043658, 9113989 and 7 more]; PIK3C2G [PMID 7624799, 7628435, 7713498, 8246984, 9043658, 9113989 and 7 more]; PIK3C3 [PMID 7624799, 7628435, 7713498, 8246984, 9043658, 9113989 and 7 more]; PIK3CA [PMID 7624799, 7628435, 7713498, 8246984, 9043658, 9113989 and 7 more]; PIK3CB [PMID 7624799, 7628435, 7713498, 8246984, 9113989, 9211928 and 6 more]; PIK3CD [PMID 7624799, 7628435, 7713498, 8246984, 9113989, 9211928 and 6 more]; PIK3CG [PMID 7624799, 7628435, 7713498, 8246984, 9043658, 9113989 and 7 more]; PIK3R1 [PMID 7624799, 7628435, 7713498, 8246984, 9113989, 9211928 and 6 more]; PIK3R2 [PMID 7624799, 7628435, 7713498, 8246984, 9113989, 9211928 and 6 more]; PIK3R3 [PMID 7624799, 7628435, 7713498, 8246984, 9113989, 9211928 and 6 more]; PIK3R5 [PMID 7624799, 7628435, 7713498, 8246984, 9113989, 9211928 and 6 more]; PLD1 [PMID 3135804, 9211928, 10231032, 10358929, 11493657]; TPTE2 [PMID 7556092, 9211928, 9367831, 10231032, 10358929, 11493657].
PIP4K2C catalyses a step that precedes the step catalysed by HCST [PMID 164238, 2174051, 7624799, 7713498, 7852364, 8246984 and 5 more]; PI4K2A [PMID 9211928, 9367159, 10231032, 10358929, 11493657]; PI4KB [PMID 9043658, 9211928, 9367159, 10231032, 10358929, 11493657]; PIK3C2A [PMID 9043658, 9211928, 10231032, 10358929, 11493657]; PIK3C2B [PMID 9043658, 9211928, 9830063, 10231032, 10358929, 11493657]; PIK3C2G [PMID 9043658, 9211928, 10231032, 10358929, 11493657]; PIK3C3 [PMID 1374684, 1381348, 2466336, 2833705, 7543144, 7624799 and 124 more]; PIK3CA [PMID 164238, 1374684, 1381348, 2174051, 2466336, 2833705 and 133 more]; PIK3CB [PMID 164238, 1374684, 1381348, 2174051, 2466336, 2833705 and 129 more]; PIK3CD [PMID 164238, 1372019, 1374684, 1381348, 2174051, 2466336 and 132 more]; PIK3CG [PMID 164238, 1374684, 1381348, 2174051, 2466336, 2833705 and 132 more]; PIK3R1 [PMID 164238, 1372019, 1374684, 1381348, 2174051, 2466336 and 133 more]; PIK3R2 [PMID 164238, 1374684, 1381348, 2174051, 2466336, 2833705 and 127 more]; PIK3R3 [PMID 164238, 1374684, 1381348, 2174051, 2466336, 2833705 and 129 more]; PIK3R5 [PMID 164238, 1374684, 1381348, 2174051, 2466336, 2833705 and 127 more]; PIP5K1A [PMID 9211928, 9367159, 10231032, 10358929, 11493657]; PIP5K1B [PMID 9211928, 9367159, 10231032, 10358929, 11493657]; PIP5K1C [PMID 9211928, 9367159, 10231032, 10358929, 11493657]; PLCB3 [PMID 164238, 1333955, 1374290, 1376928, 1599430, 1644792 and 49 more]; PLCB4 [PMID 164238, 1333955, 1644792, 2167438, 2550068, 2841328 and 41 more]; PLCD1 [PMID 164238, 1333955, 1644792, 2167438, 2550068, 2841328 and 38 more]; PLCD3 [PMID 164238, 1333955, 1644792, 2167438, 2550068, 2841328 and 37 more]; PLCD4 [PMID 164238, 1644792, 2167438, 7607669, 7612006, 7633416 and 20 more]; PLCE1 [PMID 164238, 1333955, 1644792, 2167438, 2550068, 2841328 and 37 more]; PLCG1 [PMID 164238, 1333955, 1644792, 2167438, 2550068, 2841328 and 41 more].
PIP4K2C catalyses a step that precedes the step catalysed by PLCG2 [PMID 164238, 1333955, 1374290, 1374684, 1376928, 1381348 and 170 more]; PLCH1 [PMID 164238, 1333955, 1644792, 2167438, 2550068, 2841328 and 37 more]; PLCH2 [PMID 164238, 1333955, 1644792, 2167438, 2550068, 2841328 and 37 more]; PLCL1 [PMID 164238, 1644792, 2167438, 7607669, 7612006, 7633416 and 20 more]; PLCXD2 [PMID 164238, 1644792, 2167438, 7607669, 7612006, 7633416 and 20 more]; PLCZ1 [PMID 164238, 1333955, 1644792, 2167438, 2550068, 2841328 and 37 more]; PLD1 [PMID 3135804, 9211928, 10231032, 10358929, 11493657]; TPTE2 [PMID 7556092, 9211928, 9367831, 10231032, 10358929, 11493657].
PIP4K2C controls consumption of 1-phosphatidyl-1D-myo-inositol 3,4,5-trisphosphate(7-) [PMID 9211928, 10231032, 10358929, 11493657]; 1-phosphatidyl-1D-myo-inositol 3,5-bisphosphate(5-) [PMID 9211928, 10231032, 10358929, 11493657]; 1-phosphatidyl-1D-myo-inositol 3-phosphate(3-) [PMID 9211928, 10231032, 10358929, 11493657]; 1-phosphatidyl-1D-myo-inositol 4-phosphate(3-) [PMID 164238, 7852364, 8841185, 8955136]; 1-phosphatidyl-1D-myo-inositol 5-phosphate(3-) [PMID 9211928, 9367159, 10231032, 10358929, 10698683, 11493657 and 6 more]; 1-phosphatidyl-1D-myo-inositol(1-) [PMID 9211928, 10231032, 10358929, 11493657].
PIP4K2C controls production of 1-phosphatidyl-1D-myo-inositol 3,4,5-trisphosphate(7-) [PMID 9211928, 10231032, 10358929, 11493657]; 1-phosphatidyl-1D-myo-inositol 3,5-bisphosphate(5-) [PMID 9211928, 10231032, 10358929, 11493657]; 1-phosphatidyl-1D-myo-inositol 3-phosphate(3-) [PMID 9211928, 10231032, 10358929, 11493657]; 1-phosphatidyl-1D-myo-inositol 4,5-bisphosphate [PMID 164238, 7852364, 8841185, 8955136]; 1-phosphatidyl-1D-myo-inositol 5-phosphate(3-) [PMID 9211928, 10231032, 10358929, 11493657]; 1-phosphatidyl-1D-myo-inositol(1-) [PMID 9211928, 10231032, 10358929, 11493657].